ANAPC4: pathway-derived functional interactions
Reactome functional interaction network. Organism: Homo sapiens.

ANAPC4 acts on [catalysis, inhibition, same complex, shared input] CDK2.
ANAPC4 acts on [catalysis, same complex, shared input] RPS27A, UBA52, UBB, UBC.
ANAPC4 acts on [catalysis] CDC6, CDT1, GMNN.
ANAPC4 acts on and is acted on by [catalysis, same complex, shared input] ANAPC1, ANAPC10, ANAPC11, ANAPC15, ANAPC16, ANAPC2, ANAPC5, ANAPC7, BUB1B, BUB3, CDC16, CDC20, CDC23, CDC26, CDC27, CDK1, MAD2L1, UBE2C, UBE2D1, UBE2E1, UBE2S.
ANAPC4 acts on and is inhibited (-) by [activation, inhibition, same complex, shared input] EHMT1, EHMT2.
ANAPC4 acts on and is inhibited (-) by [activation, inhibition] VENTX.
ANAPC4 is acted on by [catalysis, same complex, shared input] CCNB1, PLK1.
ANAPC4 is acted on by [catalysis] ADRM1, PSMA1, PSMA2, PSMA3, PSMA4, PSMA5, PSMA6, PSMA7, PSMB1, PSMB2, PSMB3, PSMB4, PSMB5, PSMB6, PSMB7, PSMC1, PSMC2, PSMC3, PSMC4, PSMC5, PSMC6, PSMD1, PSMD11, PSMD12, PSMD13, PSMD14, PSMD2, PSMD3, PSMD6, PSMD7, PSMD8, SEM1.
ANAPC4 is functionally linked, without direction, to [same complex, shared input] AURKA, AURKB, FZR1, NEK2, PTTG1, RB1, SKP2.
ANAPC4 is functionally linked, without direction, to [same complex] ANAPC13.
ANAPC4 is functionally linked, without direction, to [same reaction] CEBPB, NFKB1, RELA.
ANAPC4 is inhibited by (-) [inhibition] CDKN1A, CDKN1B.